MNXR144337: reaction in the MetaNetX namespace

Reaction: Lividomycin A phosphate (MNXM168233) + ADP (MNXM40333) = ATP (MNXM3) + lividomycin A (MNXM723111)
Not balanced or not checked.
Compounds:
- Lividomycin A phosphate (MNXM168233; sabiorkM:26311)
- ADP (MNXM40333; chebi:456216), C10H12N5O10P2, charge -3, SMILES NC1=NC=NC2=C1N=CN2[C@@H]1O[C@H](COP(=O)([O-])OP(=O)([O-])[O-])[C@@H](O)[C@H]1O
- ATP (MNXM3; chebi:30616), C10H12N5O13P3, charge -4, SMILES NC1=NC=NC2=C1N=CN2[C@@H]1O[C@H](COP(=O)([O-])OP(=O)([O-])OP(=O)([O-])[O-])[C@@H](O)[C@H]1O
- lividomycin A (MNXM723111; chebi:71961), C29H55N5O18, charge 0, SMILES NC[C@@H]1O[C@H](O[C@H]2[C@@H](O)[C@H](O[C@@H]3[C@@H](O)[C@H](N)C[C@H](N)[C@H]3O[C@H]3O[C@H](CO)[C@@H](O)C[C@H]3N)O[C@@H]2CO)[C@H](N)[C@@H](O)[C@@H]1O[C@H]1O[C@H](CO)[C@@H](O)[C@H](O)[C@@H]1O
EC numbers: 2.7.1

The same reaction in each source database:
- SABIO-RK 11249: ATP + Lividomycin A = ADP + Lividomycin A phosphate
